Reaction: cytarabine + H(+) + ATP = 1-beta-D-Arabinofuranosylcytosine 5'-monophosphate + ADP
Mass and charge balanced.
Compounds:
- cytarabine (MNXM1363926; chebi:28680), C9H13N3O5, charge 0, SMILES NC1=NC(=O)N([C@@H]2O[C@H](CO)[C@@H](O)[C@@H]2O)C=C1
- H(+) (MNXM1; mnx:PROTON), H, charge 1, SMILES [H+]
- ATP (MNXM3; chebi:30616), C10H12N5O13P3, charge -4, SMILES NC1=NC=NC2=C1N=CN2[C@@H]1O[C@H](COP(=O)([O-])OP(=O)([O-])OP(=O)([O-])[O-])[C@@H](O)[C@H]1O
- 1-beta-D-Arabinofuranosylcytosine 5'-monophosphate (MNXM164032; sabiorkM:23783), C9H14N3O8P, charge 0, SMILES N=C1C=CN([C@@H]2O[C@H](COP(=O)(O)O)[C@@H](O)[C@@H]2O)C(O)=N1
- ADP (MNXM40333; chebi:456216), C10H12N5O10P2, charge -3, SMILES NC1=NC=NC2=C1N=CN2[C@@H]1O[C@H](COP(=O)([O-])OP(=O)([O-])[O-])[C@@H](O)[C@H]1O

The same reaction in each source database:
- SABIO-RK: ATP + Cytarabine = ADP + 1-beta-D-Arabinofuranosylcytosine 5'-monophosphate

Names: deoxynucleoside kinase; deoxycytidine kinase
EC numbers: 2.7.1.145 (deoxynucleoside kinase); 2.7.1.74 (deoxycytidine kinase)
Source identifiers: SABIO-RK 10168
MetaNetX MNXR129491
